# hsa-miR-27a-3p

Organism: Homo sapiens
Source: DIANA-TarBase

Experimentally supported targets (1034):
CERS2, PPP1R16B, ATXN10, ALPK3, CAVIN2, PACSIN2, PECAM1, TPR, RASSF3, CKAP5, DLGAP5, PCNX1, PLEKHG1, ZMYND8, FBN2, ZBTB34, ESM1, SRRM2, NR3C1, PLEC, TNPO1, POGZ, ALG9, SPEN, GATAD1,
PCM1, IFNG, TPCN1, KANSL1, PHF12, MTMR3, PDZD11, ITGA6, MAP4, FN1, MID2, CDYL, BTG1, CRTAP, RUFY3, VEZF1, POLR2H, GOLGA4, MMP1, TMTC3, LIN9, ADCY8, RNF213, ZDBF2, WSCD1,
MCRIP1, YAP1, NABP1, SEC62, MDFI, MARCKSL1, LARP1, CTNND1, PLEKHA8, HGSNAT, PRDM2, MBOAT7, SEMA3F, UTRN, SUSD6, UBE2Z, LETM1, GM2A, APEX1, PPIF, CTNNB1, ZDHHC20, ZFY, IWS1, MAP2K2,
CLPX, ZBTB17, ID3, MBTD1, ARL6IP1, ODF2, EGLN1, RNASE1, PLEKHJ1, CTCF, ADAMTS1, TOB2, SSR1, MYCBP2, EPHA2, USP47, CNOT2, GATM, TSPYL1, SPIDR, AKAP8L, TRIM26, NFE2L2, ADAMTS9, MRPL28,
EVA1C, NOL9, GRN, EDEM2, DLL4, CIC, GEM, ZKSCAN5, KIFBP, SNRPB, FHL3, TPX2, MED14, ACVR1, BRD4, TXLNA, DNMBP, DIS3L, VBP1, ZBTB1, RCC2, BMP8B, BEX3, TMSB10, SLC7A5,
MCL1, SH3PXD2A, TMEM254, PRKCSH, PRDX1, PA2G4, KIF1C, SMIM8, PDHX, REL, CAMKK2, BOD1L1, SYNE1, CARM1, CLIP1, LRATD2, GXYLT1, PREX1, TNFAIP3, KIF4A, GAPDH, ATP5MK, TACC2, AOX1, HNRNPA1,
CGGBP1, G3BP2, UROD, CLIC4, DEPP1, EPAS1, PDPK1, LAMB2, PRKCD, RANBP2, RBBP5, SLC30A9, PPME1, ELOVL1, CCNI, GALNT6, AKAP12, ZMYM2, SIPA1L3, CUZD1, MESD, CALU, CDC42BPA, MFN2, ARFGEF1,
KBTBD2, RBM23, ATP1A1, MSN, KIAA1549, PON2, CMTR2, MEGF9, VDAC1, TNRC6A, FNBP1, MECOM, CDH5, MKNK2, MCAM, RNF38, NEBL, ZNF430, SEPTIN11, UMAD1, FAM78A, SEL1L3, VCL, ZNF207, MYCT1,
REST, TMEM50A, ELK3, EIF4G2, B4GALT5, UBXN2A, GIGYF2, PGM3, PPIL4, NDUFS4, VPS39, PTER, EDRF1, KHSRP, KPNB1, RBM48, CREBBP, JMJD1C, BLTP1, DENND2D, TGIF1, AFG3L2, UAP1, TRIP12, NAV1,
SNRNP27, NRBP1, SREK1IP1, BTBD1, ONECUT2, FARP2, SEC11A, CPEB4, SLFN5, ZNF639, H1-3, USP25, METTL9, NFASC, STX6, ANKRD13C, EPHB2, RNF144B, CDK13, PRUNE2, RNF41, KLF13, CD46, RPN2, PTK2,
FHL2, TNIP1, CEP120, KCNB2, TSHZ1, JAK1, PSMF1, POU2F2, SACS, NXF1, HIF1AN, GLTP, ZMYM3, KHDRBS1, GGNBP2, PCLO, ATAD2, COL5A1, NACC1, IPO4, VCF1, MAL2, ERGIC3, ADORA2B, EPRS1,
PRR13, STARD7, SLC7A11, ECE1, TSG101, GSE1, IST1, IRGQ, PRDX4, GLCE, PHGDH, KCTD12, KNTC1, PDK4, ITPKB, HMG20A, MAPK1, RHOA, SESN2, TMEM181, SUPT3H, CALCRL, TPP1, HSP90AA1, KDM2B,
ELAVL4, SHISA5, CDR2, DHX9, MEF2A, NRP1, UBAP1, NSD3, PFKL, VPS13D, NOLC1, AHDC1, SNU13, STMN1, RCBTB1, CNNM2, HEG1, KDM5B, ARAP3, LRP11, CCSER1, CCNG1, DIDO1, SASH1, ARIH2,
SESTD1, BMI1, BLTP2, PNKD, OAS3, ZNF75D, C6orf120, SETX, NRP2, CAV1, LIPT2, KMT2B, DYNC2H1, LBH, PDE4DIP, DHX33, ZBTB10, SLC25A51, MOB1B, HDAC7, EIF5B, RGL2, PEG10, LTBP2, WARS2,
WDR1, SGPL1, GABARAP, IGFBP2, ARHGAP31, TPST1, FLNB, DCAF10, ARHGDIB, ASAP1, TCIM, CTNNA1, TMTC4, PIP4K2B, FOCAD, KDELR2, IP6K2, TFIP11, CNN3, RNF4, ZZEF1, FBXO3, DHX15, PIK3C2B, ANKLE2,
TMPRSS2, GGCT, UBE4A, ASCC3, MFN1, ZFR, ITSN2, ACACA, TCAF1, ZW10, RUSC2, IRAK1, GPD2, EPB41, SMAD9, GDI2, NAV3, GASK1B, MAPKAPK3, EEIG1, PANK1, TRRAP, KDM6A, VDAC3, EIF3B,
CDC42BPB, AQP1, NDUFC2, NDUFS2, RMND5B, FAM174C, CREBRF, GALNT1, UBR4, LAPTM4A, ATP2B1, CDC42EP3, MTERF2, SCYL2, SACK1D, TMEM250, NEK4, DYNC1H1, FAM120C, SRPX2, ZFP36, EIF5, RALGAPA2, PRRC2A, MKLN1,
STAT6, CRIM1, POLR2B, TMBIM6, CRELD1, SH3PXD2B, LAMC1, VPS18, KPNA6, CIT, SEMA7A, TRIM25, ERI3, PEX5, EXOC5, TNRC18, CNOT6, ICE2, NFAT5, CDC42, YRDC, CTNNAL1, FSTL1, APMAP, RO60,
NCOA3, TM9SF3, BAZ2A, RASIP1, UBL4A, GPS1, FNDC3A, RYBP, CHD6, ITPRID2, LAMB3, LDHB, GPR107, PIM3, MAFK, NCKAP1, TLE4, UBR5, SIDT2, PRKAR2A, ZFHX3, PHC2, CHD3, CPPED1, CTR9,
PDS5B, EFTUD2, USP6NL, SLC35B4, PKM, SELENON, TRAM2, ZNF574, CTTNBP2, AP1B1, MARS2, NSFL1C, SLC2A3, FLCN, ATP2B4, RAPH1, PLAGL2, PYCR2, TPT1, SIKE1, LSM3, EZH1, CAMK2G, CCDC88C, TANC1,
BAZ1A, SASH3, JAG1, ZBTB25, COA7, DCAF5, LAMB1, LZTR1, CDC25B, DBN1, UBE2J1, CCNT2, TTLL4, MEF2C, SREBF1, SERPINE2, KLHL9, ATP13A3, BTG3, GRK2, PRRC2B, SLC30A2, SSH1, TMEM60, ALDOA,
GTF3C3, CLK2, SIPA1L1, NFIB, UBA1, KLF3, MGLL, MKI67, TINAGL1, WARS1, DCP1A, HNRNPF, ECT2, DDAH1, GARS1, PPP4R1, ACLY, CCDC14, SPTBN1, RMND5A, CALM3, PXN, VGLL4, CCDC92, SHROOM4,
ANKRD40, VCPIP1, PRRC2C, ZFYVE9, STARD13, KIF21A, TGFBR2, LRRC42, BLOC1S5-TXNDC5, CUL4A, HSP90B1, EIF6, DHX32, GALNT2, AP3M1, PRMT5, SLC35H1, ZFTA, ZBTB33, PRSS23, SLC35F3, ACAP2, ARPC4, H2AZ1, SATB2,
GATA2, MDM4, C1orf52, BICC1, CSNK1A1, HADH, WIPI2, UBE2G1, CKAP4, SNAI2, DPF2, RND3, MNT, ARHGEF28, AREL1, KCNJ6, FBN1, KMT5B, SPSB1, ATG101, AFF4, DENND11, CRK, RPIA, HSPH1,
ORC1, DUSP6, CBX1, GALK1, CRACDL, IPO9, CLPP, DYNC1LI2, SQSTM1, ZNF592, LOXL2, KARS1, SDCBP, SUCO, RAN, RPN1, MAML3, ZBTB18, LRRC58, LDLR, HNRNPL, CENPM, GATAD2A, PCDH17, BRPF3,
MEPCE, ERAL1, PAPOLA, PRR14L, DOCK9, SLC9A1, PARD6B, DMAC2, CFAP97, PAIP2, EFS, UGCG, HSDL1, IER3, ARF3, LBR, GLS, SVIL, TMED5, PGK1, ASPH, GSTO1, HIF1A, MIOS, MYO5A,
ZMAT3, RPL31, PPM1G, ZNF608, MID1, ADAM9, AKAP11, GNA12, DYRK1A, SLC27A1, MAGEF1, GPR176, POFUT4, LONRF1, GCC2, TIMCC, TGFBR3, DCHS1, GLUD1, FAM217B, NUP50, PTPRJ, NAV2, TMEM59, PEA15,
PLEKHA3, SYNE2, CXXC1, CMTM6, HCFC1, MINK1, ABL2, PRPF19, HOXB4, MAP1B, MRPL16, ARHGAP17, TRABD, CEMIP, MAPKAPK2, ETNK1, RCAN1, CTNNBL1, SF3B3, PPARGC1A, TTYH3, USP22, CDK10, MOAP1, AFDN,
INIP, GFPT1, RAC1, HOOK1, MTUS1, E2F8, WEE1, BLVRB, POGLUT1, TTL, BTG2, ADAMTSL3, MARS1, XPR1, NOTCH2, FKBP8, LMBRD2, SYT4, HIP1, FASN, PAICS, DPF1, SLIT2, USP9X, RAB30,
ELOF1, NNMT, PXDN, B4GALT7, ESPL1, ICAM2, TRAPPC11, IL6ST, GNPTAB, SERP1, CYP1B1, PKP4, DAG1, MEX3C, FZD4, LIMK2, SETD7, PTPRA, POGLUT2, EPHB4, ARMCX1, COL5A3, SEC24B, KDM2A, ALDH1L2,
SPPL2A, JAZF1, KIAA0586, PHIP, EFHD2, PMAIP1, AFAP1L1, DAPK1, ATP11C, JAM3, RALGAPB, ROBO4, STK35, PSAP, SCAMP3, ADSS2, CAB39, BAX, BRWD1, ABCB7, CD99, LRP10, KLF6, ANKRD30B, RAB14,
CCDC28B, PIK3R1, ALCAM, LPCAT1, C1GALT1C1, RPF1, C2CD4A, FCGRT, ISL1, IFI16, C12orf57, AIF1L, METTL4, ZMYM4, ACO1, SLC9D1, EIF2B4, FBXW7, SPAG9, STRN, ADD3, CALR, SNX27, KIF5B, HSD17B12,
PLXNA2, ERH, INPP4A, PHACTR2, FIP1L1, ADIPOR2, KMT2D, TMEM204, LYSMD3, PPP4C, ZNF621, APLN, SNN, RCAN2, ADNP, COL12A1, CCT5, MARCKS, SPTY2D1, SIK2, MIER2, SRCAP, FOXN3, PRPF8, SH2B3,
BMP2K, NFE2L1, TP53, TIA1, CNOT11, SZRD1, PIK3R4, KCNN3, OAZ2, YWHAG, SNX14, B4GALT3, GLYCTK, ZFP36L1, NAP1L1, HNRNPK, RRP12, TEX2, BSCL2, CCP110, TNFRSF21, RNMT, DUSP15, PLK2, ERLEC1,
DOT1L, FXYD6, NOL11, FUCA1, SMAD1, JPT1, MAD2L1BP, CLU, AKIRIN1, GOLM1, EVL, IL24, HOXA5, TSEN34, ANKRD13C-DT, KAT6A, WDR46, USP46, KANK1, NIPSNAP2, SP1, MED6, CHD4, GNB1, AP1G1,
SFXN4, SNRNP40, KIF2A, PLXND1, AFAP1, POLDIP3, KIFC3, POMK, VIRMA, LARP4B, CIRBP, TRMU, HS2ST1, ACSL3, WIPF2, SMARCC1, RUNX1, CLIP2, HNRNPH1, GPI, IRF2BP2, DNAJC2, ASPM, LAMP2, TMEM231,
WDCP, ARPP19, WNK1, CSK, KMT2C, SAMD9, SMG7, DMTF1, RSF1, NDUFAF6, NUP133, FAM120A, AHSA2P, APPBP2, TPM3, FASTKD5, ABL1, TNRC6B, SMC1A, WDR6, ITGB1, DNAJB6, AP2A1, PPIG, ITSN1,
PLAGL1, LINC02693, ABCA5, SLC4A8, SLC6A8, ZNF669, MTOR, MGA, CSNK1D, FOXO1, MEDAG, MARCHF6, FAM234A, PRKDC, TRIM37, BNIP3L, TFPI, ASH2L, OGDH, PTBP3, SEL1L, GOLT1B, ANKRD28, BPTF, NECAP1,
ATP5MC3, YWHAB, GABPB1, F3, HNRNPA2B1, KDM5A, PDXK, ATRN, DYNLT1, LARP4, VAMP3, RPL23A, AMPD3, EEF2K, APPL1, SON, SKP1, MYBBP1A, ABHD17C, CELF1, LDB2, B3GNT7, PTPA, ELK4, THOC3,
SIX4, PPT1, WSB1, RLF, CD44, BNIP3, XBP1, GCA, ZNF518A, STK4, SRPRA, NUP160, LY6G5B, YIF1B, ZNF662, DNAJC6, KDM6B, STAB1, SEMA6A, WWTR1, SRSF5, ZBTB41, MAD2L2, XPO6, GNS,
RCN2, LCOR, WDTC1, ATP2A2, BMPR2, PNPLA6, WDFY3, RPS27L, EHD4, MAP1S, MTCH1, EFNB1, DCTN5, SLK, UTP20, PYGL, SPATS2, TRAPPC2B, ZNF827, FRMD6, DDX54, ZC3H4, PLEKHA6, PHB1, BIRC5,
ZBTB38, ZNF521, SNX19, POLR3C, RAPGEF2, RPS6KA2, AMOTL1, ENAH, FOXP4
